ELOVL4 (Homo sapiens): relations recorded in Recon X
The pairs below are inferred automatically from reactions and complexes. Any citations are for those, not for the pair itself.

ELOVL4 catalyses a step that follows the step catalysed by ACACA [PMID 7732023, 9099716, 10677481, 11138005, 15189125, 16036915 and 11 more]; ACACB [PMID 11138005, 15189125, 18329855, 20952656]; ACSL1 [PMID 11138005, 15189125, 15292367]; ACSL3 [PMID 11138005, 15189125, 15292367]; ACSL4 [PMID 11138005, 15189125, 15292367]; CPT1A [PMID 11138005, 12651823, 15189125, 18192268]; CPT1B [PMID 11138005, 12651823, 15189125, 18192268]; CPT1C [PMID 11138005, 12651823, 15189125, 18192268]; CPT2 [PMID 11138005, 12651823, 15189125, 18192268]; FADS1 [PMID 11138005, 15189125]; FADS2 [PMID 11138005, 15189125]; FASN [PMID 11138005, 11756679, 15189125, 15507492].
ELOVL4 catalyses a step that precedes the step catalysed by AACS [PMID 7061490, 10843999, 11138005, 12623130, 15189125, 16036915 and 4 more]; ACAT2 [PMID 11138005, 15189125, 15733928, 18329855]; ACLY [PMID 1371749, 2295639, 11138005, 15189125, 16036915, 18329855 and 8 more]; ACOT12 [PMID 238571, 2901103, 10843999, 11138005, 14086739, 15189125]; ACOT6 [PMID 9153233, 10092594, 10578051, 10817395, 10944470, 11013297 and 6 more]; ACP2 [PMID 3741411, 6884990, 10884298, 11138005, 12239217, 12543708 and 2 more]; ACP3 [PMID 3741411, 6884990, 10884298, 11138005, 12239217, 12543708 and 2 more]; ACP5 [PMID 3741411, 6884990, 10884298, 11138005, 12239217, 12543708 and 2 more]; ACP6 [PMID 3741411, 6884990, 10884298, 11138005, 12239217, 12543708 and 2 more]; ACSBG2 [PMID 10954726, 11138005, 12975357, 15189125, 16036915, 16371355 and 4 more]; ACSL1 [PMID 1531127, 10548543, 11138005, 15189125, 15292367, 16036915 and 4 more]; ACSL3 [PMID 1531127, 10548543, 11138005, 11889465, 12525535, 15189125 and 8 more]; ACSL4 [PMID 11138005, 11889465, 12525535, 15189125, 15292367, 16036915 and 3 more]; ACSL5 [PMID 1531127, 10548543, 11138005, 15189125, 16036915, 17379924 and 2 more]; ACSS2 [PMID 10843999, 11138005, 12623130, 15189125, 16036915, 18329855 and 1 more]; ALDH1A3 [PMID 6884990, 11138005, 12810727, 15189125]; ALDH3A1 [PMID 6884990, 11138005, 12810727, 15189125, 18329855]; ALDH3B1 [PMID 6884990, 11138005, 12810727, 15189125, 18329855]; ALDH3B2 [PMID 6884990, 11138005, 12810727, 15189125, 18329855]; ALPG [PMID 3741411, 6884990, 10884298, 11138005, 12239217, 12543708 and 2 more]; ALPI [PMID 3741411, 6884990, 10884298, 11138005, 12239217, 12543708 and 2 more]; ALPL [PMID 3741411, 6884990, 10884298, 11138005, 12239217, 12543708 and 2 more]; ALPP [PMID 3741411, 6884990, 10884298, 11138005, 12239217, 12543708 and 2 more]; BAAT [PMID 9153233, 10092594, 10578051, 10817395, 10884298, 10944470 and 8 more]; CHAT [PMID 10861222, 11138005, 15189125].
ELOVL4 catalyses a step that precedes the step catalysed by CPT1A [PMID 44, 3955080, 7551818, 7977144, 8214594, 8491807 and 32 more]; CPT1B [PMID 44, 3955080, 7551818, 7977144, 8214594, 8491807 and 32 more]; CPT1C [PMID 44, 3955080, 7551818, 7977144, 8214594, 8491807 and 31 more]; CPT2 [PMID 44, 1528846, 3955080, 7551818, 7977144, 8214594 and 32 more]; ENPP1 [PMID 3741411, 6884990, 10884298, 11138005, 12239217, 12543708 and 2 more]; FADS1 [PMID 11138005, 15189125]; FASN [PMID 11138005, 11756679, 15189125, 15507492]; GLYCTK [PMID 4561013, 11138005, 12815048, 15189125]; GPD2 [PMID 1924964, 2009071, 2884217, 7341659, 10843999, 11138005 and 1 more]; IDH1 [PMID 1735445, 1988962, 2355017, 6361812, 7892212, 11138005 and 1 more]; IDH2 [PMID 1735445, 1988962, 2355017, 6361812, 7892212, 11138005 and 1 more]; LEFTY1 [PMID 438652, 6173037, 10749848, 10884298, 11138005, 15026425 and 1 more]; NUDT12 [PMID 3741411, 6884990, 10884298, 11138005, 12239217, 12543708 and 2 more]; PYCR1 [PMID 438652, 6173037, 10749848, 10884298, 11138005, 15026425 and 1 more]; PYCR2 [PMID 438652, 6173037, 10749848, 10884298, 11138005, 15026425 and 1 more]; PYCR3 [PMID 438652, 6173037, 10749848, 10884298, 11138005, 15026425 and 1 more]; SLC25A16 [PMID 11138005, 11158296, 14598172, 15189125, 16036915, 17242360 and 2 more]; SLC27A2 [PMID 10198260, 10479480, 10749848, 11138005, 11591435, 11980911 and 10 more]; SLC27A3 [PMID 11138005, 15189125, 16357361, 16868315, 17495600, 17901542]; SLC27A4 [PMID 9, 2009, 10518211, 11138005, 12856180, 15189125 and 7 more]; SLC27A5 [PMID 10479480, 10749848, 11138005, 11980911, 15189125, 16036915 and 6 more]; SLC27A6 [PMID 11138005, 15189125, 16357361, 16868315, 17495600, 17901542].
ELOVL4 controls consumption of (5Z,8Z,11Z,14Z,17Z)-icosapentaenoyl-CoA [PMID 11138005, 15189125]; (6Z,9Z,12Z,15Z)-octadecatetraenoyl-CoA [PMID 11138005, 15189125]; arachidonoyl-CoA(4-) [PMID 11138005, 15189125]; gamma-linolenoyl-CoA(4-) [PMID 11138005, 15189125]; malonyl-CoA(5-) [PMID 11138005, 15189125, 16036915, 18329855, 18728184].
ELOVL4 controls production of (7Z,10Z,13Z,16Z,19Z)-docosapentaenoyl-CoA [PMID 11138005, 15189125]; all-cis-icosa-8,11,14-trienoyl-CoA [PMID 11138005, 15189125]; coenzyme A(4-) [PMID 11138005, 15189125, 16036915, 18329855, 18728184].